epibatidine
Rattus norvegicus, Comparative Toxicogenomics Database, MeSH C082748

Epibatidine results in increased expression of mRNA:
- Th (PMID 15588622)

Interactions in context:
- epibatidine binds to and results in increased activity of [CHRNA1 protein binds to CHRNB2 protein] (PMID 19619141)
- LYNX1 protein promotes the reaction [epibatidine binds to and results in increased activity of [CHRNA1 protein binds to CHRNB2 protein]] (PMID 19619141)
- LYPD1 protein promotes the reaction [epibatidine binds to and results in increased activity of [CHRNA1 protein binds to CHRNB2 protein]] (PMID 19619141)
- epibatidine binds to and results in increased activity of [CHRNA2 protein binds to CHRNB2 protein] (PMID 21905669)
- sazetidine-A analog inhibits the reaction [epibatidine binds to and results in increased activity of [CHRNA2 protein binds to CHRNB2 protein]] (PMID 21905669)
- [CHRNA3 protein binds to CHRNB4 protein] which binds to epibatidine (PMID 9687574)
- epibatidine analog binds to and results in increased activity of [CHRNA3 protein binds to CHRNB4 protein] (PMID 15615518)
- epibatidine binds to [CHRNA3 protein binds to CHRNB4 protein] (PMID 15615518)
- 2-(1'-methyl-2'-pyrrolidinyl)-7-hydroxy-1,4-benzodioxane inhibits the reaction [epibatidine binds to [CHRNA4 protein binds to CHRNB2 protein]] (PMID 21942635)
- epibatidine binds to and results in increased activity of [CHRNA4 protein binds to CHRNB2 protein] (PMID 21905669)
- epibatidine binds to [CHRNA4 protein binds to CHRNB2 protein] (PMID 11124396, 15615518, 21942635)
- epibatidine binds to [CHRNA4 protein co-treated with CHRNB2 protein] (PMID 10728888)
- sazetidine-A analog inhibits the reaction [epibatidine binds to and results in increased activity of [CHRNA4 protein binds to CHRNB2 protein]] (PMID 21905669)
- epibatidine inhibits the reaction [iodo-alpha-bungarotoxin binds to CHRNA7 protein] (PMID 19448648)
- epibatidine binds to [NACHRALPHA1 protein co-treated with CHRNB2 protein] (PMID 10728888)
- epibatidine binds to [NACHRALPHA2 protein co-treated with CHRNB2 protein] (PMID 10728888, 16291090)
- epibatidine binds to [NACHRALPHA3 protein co-treated with CHRNB2 protein] (PMID 10728888)
- epibatidine results in increased activity of [NACHRALPHA1 protein co-treated with CHRNB2 protein] (PMID 16981889)
- epibatidine binds to [NACHRALPHA1 protein co-treated with CHRNB4 protein] (PMID 10728888)
- epibatidine binds to [NACHRALPHA2 protein co-treated with CHRNB4 protein] (PMID 10728888)
- epibatidine binds to [NACHRALPHA3 protein co-treated with CHRNB4 protein] (PMID 10728888)
- epibatidine binds to [NACHRALPHA3 protein co-treated with CHRND protein] (PMID 10728888)
- epibatidine binds to [NACHRALPHA3 protein co-treated with CHRNG protein] (PMID 10728888)
- 1,2-bis(2-aminophenoxy)ethane N,N,N',N'-tetraacetic acid acetoxymethyl ester inhibits the reaction [epibatidine results in increased expression of TH mRNA] (PMID 15588622)
- 2',5'-dideoxyadenosine inhibits the reaction [epibatidine results in increased expression of TH mRNA] (PMID 15588622)

Effects on cell and tissue processes:
- epibatidine results in increased adaptation of signaling pathway, in Ganglia, Spinal, Neurons, Cells, Cultured (PMID 11600638)
- [epibatidine results in increased adaptation of signaling pathway] inhibits the reaction [Acetylcholine results in increased positive regulation of monoatomic ion transmembrane transport], in Ganglia, Spinal, Neurons, Cells, Cultured (PMID 11600638)
- [epibatidine results in increased adaptation of signaling pathway] which results in decreased susceptibility to Acetylcholine, in Ganglia, Spinal, Neurons, Cells, Cultured (PMID 11600638)
- epibatidine promotes the reaction [Nicotine results in increased inhibitory postsynaptic potential], in Posterior Horn Cells (PMID 15649448)
- Dihydro-beta-Erythroidine inhibits the reaction [epibatidine results in increased positive regulation of monoatomic ion transmembrane transport], in Ganglia, Spinal, Neurons, Cells, Cultured (PMID 11600638)
- [Dihydro-beta-Erythroidine results in decreased activity of [CHRNA4 protein binds to CHRNB2 protein]] inhibits the reaction [epibatidine results in increased positive regulation of monoatomic ion transmembrane transport], in Ganglia, Spinal, Neurons, Cells, Cultured (PMID 11600638)
- epibatidine results in increased positive regulation of monoatomic ion transmembrane transport, in Ganglia, Spinal, Neurons, Cells, Cultured (PMID 11600638)
- Mecamylamine inhibits the reaction [epibatidine results in increased positive regulation of monoatomic ion transmembrane transport], in Ganglia, Spinal, Neurons, Cells, Cultured (PMID 11600638)
- [Mecamylamine results in decreased activity of [CHRNA4 protein binds to CHRNB2 protein]] inhibits the reaction [epibatidine results in increased positive regulation of monoatomic ion transmembrane transport], in Ganglia, Spinal, Neurons, Cells, Cultured (PMID 11600638)
